beta-alanyl-L-lysine hydrolase
KEGG reaction R00911

[Equation]
beta-Alanyl-L-lysine + H2O <=> beta-Alanine + L-Lysine

[Compounds]
* H2O (C00001, H2O)
* L-Lysine (C00047, C6H14N2O2)
* beta-Alanine (C00099, C3H7NO2)
* beta-Alanyl-L-lysine (C05341, C9H19N3O3)

[Substrate-product pairs]
* L-Lysine / beta-Alanyl-L-lysine (RC00064)
* beta-Alanine / beta-Alanyl-L-lysine (RC00090)

[Pathways]
* beta-Alanine metabolism (map00410)
* Metabolic pathways (map01100)

[Enzymes]
* Xaa-Arg dipeptidase (EC 3.4.13.4)

[Cross-references]
* RHEA: 59611
